MNXR207156: reaction in the MetaNetX namespace

Reaction: linoleoyl-CoA + sn-glycerol 3-phosphate (MNXM66) = 1-(9Z,12Z-Octadecadienoyl)-Glycero-3-Phosphate (MNXM1560464) + CoA (MNXM727276)
Mass and charge balanced.

The same reaction in each source database:
- VMH r1189: linoleic coenzyme A + Glycerol 3-phosphate => Coenzyme A + 1-(9Z,12Z-Octadecadienoyl)-Glycero-3-Phosphate
